APBBs (amyloid beta (A4) precursor protein-binding, family B)
Signalling relations curated in SPIKE. Organism: Homo sapiens.
These encoded proteins could play an important role in the pathogenesis of Alzheimer's disease.

Family with members: APBB1, APBB2